ZDB-PUB-201208-31 motoneuron axon extension, NMJ defects
Organism: Danio rerio
Type: Gene Ontology causal activity model
Gene products: nrxn2a

Activities in causal order:
1. activity of nrxn2a [mutant phenotype: PMID 33276371]
   is causally upstream of or within step 2 (axon extension involved in axon guidance) [mutant phenotype: PMID 33276371]
2. axon extension involved in axon guidance
   occurs in: CaP motoneuron [PMID 33276371]
   is causally upstream of step 3 (neuromuscular junction development) [mutant phenotype: PMID 33276371]
3. neuromuscular junction development
   occurs in: myotome [PMID 33276371]